gamisopoonghwanghyul-tang
Homo sapiens, Comparative Toxicogenomics Database, MeSH C500218

Gamisopoonghwanghyul-tang results in decreased expression of protein:
- IL10, IL1B, IL6, TNF (PMID 15658607)

Gamisopoonghwanghyul-tang results in increased expression of protein:
- IL4 (PMID 15658607)
